A drug

[Properties]
  Formula: C21H30O5
  Exact mass: 362.2093
  Mol weight: 362.46

[Efficacy]
  Anti-inflammatory, Glucocorticoid receptor agonist

[Diseases]
  Ulcerative colitis
  Primary or secondary adrenocortical insufficiency
  Psoriatic arthritis
  Rheumatoid arthritis
  Juvenile rheumatoid arthritis
  Ankylosing spondylitis
  Acute gouty arthritis
  Systemic lupus erythematosus
  Pemphigus
  Severe erythema multiforme
  Stevens-Johnson syndrome
  Mycosis fungoides
  Psoriasis
  Seborrheic dermatitis
  Seasonal or perennial allergic rhinitis
  Bronchial asthma
  Contact dermatitis
  Atopic dermatitis
  Herpes zoster ophthalmicus
  Optic neuritis
  Pulmonary tuberculosis
  Acquired (autoimmune) hemolytic anemia
  Nephrotic syndrome
  Ulcerative colitis
  Multiple sclerosis

[Targets]
  NR3C1 (GR)

[Pathways of the targets]
  Neuroactive ligand-receptor interaction (hsa04080)

[Metabolism]
  Enzyme: CYP3A

[Class]
  Anti-inflammatory
  DG01955  Corticosteroid
  DG02068  Glucocorticoid
  Dermatological agent
  DG03243  Atopic dermatitis agent
  Metabolizing enzyme substrate
  DG01633  CYP3A/CYP3A4 substrate

This drug is Hydrocortisone (JP19/USP/INN).
KEGG drug D00088
Also called: HC; Acticort (TN); Anusol HC (TN); Colocort (TN); Cortef (TN); Hytone (TN); Plenadren (TN)

[Products]
  ALA-SCALP (Derm Ventures LLC), ALACORT (Crown Laboratories), ANUSOL (Salix Pharmaceuticals), HYDROCORTISONE (A-S Medication Solutions), HYDROCORTISONE (A-S Medication Solutions), HYDROCORTISONE (A-S Medication Solutions), HYDROCORTISONE (A-S Medication Solutions), HYDROCORTISONE (A-S Medication Solutions), HYDROCORTISONE (ANI Pharmaceuticals), HYDROCORTISONE (ANI Pharmaceuticals), HYDROCORTISONE (ANI Pharmaceuticals), HYDROCORTISONE (Actavis Pharma), HYDROCORTISONE (Actavis Pharma), HYDROCORTISONE (Allegis Holdings LLC), HYDROCORTISONE (American Health Packaging), HYDROCORTISONE (Amneal Pharmaceuticals of New York LLC), HYDROCORTISONE (Asclemed USA), HYDROCORTISONE (Asclemed USA), HYDROCORTISONE (Aurobindo Pharma Limited), HYDROCORTISONE (AvPAK), HYDROCORTISONE (Bryant Ranch Prepack), HYDROCORTISONE (Bryant Ranch Prepack), HYDROCORTISONE (Bryant Ranch Prepack), HYDROCORTISONE (Bryant Ranch Prepack), HYDROCORTISONE (Bryant Ranch Prepack), HYDROCORTISONE (Bryant Ranch Prepack), HYDROCORTISONE (Bryant Ranch Prepack), HYDROCORTISONE (Bryant Ranch Prepack), HYDROCORTISONE (Bryant Ranch Prepack), HYDROCORTISONE (Bryant Ranch Prepack), HYDROCORTISONE (Bryant Ranch Prepack), HYDROCORTISONE (Bryant Ranch Prepack), HYDROCORTISONE (Bryant Ranch Prepack), HYDROCORTISONE (Bryant Ranch Prepack), HYDROCORTISONE (Bryant Ranch Prepack), HYDROCORTISONE (Bryant Ranch Prepack), HYDROCORTISONE (Bryant Ranch Prepack), HYDROCORTISONE (Bryant Ranch Prepack), HYDROCORTISONE (Bryant Ranch Prepack), HYDROCORTISONE (Bryant Ranch Prepack), HYDROCORTISONE (Bryant Ranch Prepack), HYDROCORTISONE (Bryant Ranch Prepack), HYDROCORTISONE (Chartwell RX), HYDROCORTISONE (Chartwell RX), HYDROCORTISONE (Crown Laboratories), HYDROCORTISONE (DIRECT RX), HYDROCORTISONE (DIRECT RX), HYDROCORTISONE (E. Fougera & Co. a division of Fougera Pharmaceuticals), HYDROCORTISONE (E. Fougera & Co. a division of Fougera Pharmaceuticals), HYDROCORTISONE (E. Fougera & Co. a division of Fougera Pharmaceuticals), HYDROCORTISONE (Eywa Pharma), HYDROCORTISONE (Heritage Pharmaceuticals Inc. d/b/a Avet Pharmaceuticals), HYDROCORTISONE (Major Pharmaceuticals), HYDROCORTISONE (Mylan Pharmaceuticals), HYDROCORTISONE (Northwestern Memorial HealthCare), HYDROCORTISONE (NuCare Pharmaceuticals), HYDROCORTISONE (NuCare Pharmaceuticals), HYDROCORTISONE (NuCare Pharmaceuticals), HYDROCORTISONE (PD-Rx Pharmaceuticals), HYDROCORTISONE (Padagis Israel Pharmaceuticals), HYDROCORTISONE (Padagis Israel Pharmaceuticals), HYDROCORTISONE (Preferred Pharmaceuticals), HYDROCORTISONE (Preferred Pharmaceuticals), HYDROCORTISONE (Preferred Pharmaceuticals), HYDROCORTISONE (Preferred Pharmaceuticals), HYDROCORTISONE (Proficient Rx LP), HYDROCORTISONE (Proficient Rx LP), HYDROCORTISONE (Proficient Rx LP), HYDROCORTISONE (REMEDYREPACK), HYDROCORTISONE (Sportpharm LLC), HYDROCORTISONE (Sportpharm LLC), HYDROCORTISONE (Strides Pharma Science Limited), HYDROCORTISONE (Strides Pharma), HYDROCORTISONE (Sun Pharmaceutical Industries), HYDROCORTISONE (Trifluent Pharma LLC), HYDROCORTISONE CREAM (Direct_Rx), HYDROCORTISONE CREAM (Direct_Rx), HYDROCORTISONE RECTAL SUSPENSION (RETENTION) (Chartwell RX LLC), PROCTO-MED HC (Leading Pharma), PROCTO-MED HC (NuCare Pharmaceuticals), PROCTOCORT (Salix Pharmaceuticals), PROCTOSOL-HC (Bryant Ranch Prepack), PROCTOSOL-HC (Sun Pharmaceutical Industries), PROCTOZONE-HC (Bryant Ranch Prepack), PROCTOZONE-HC (Bryant Ranch Prepack), PROCTOZONE-HC (Bryant Ranch Prepack), PROCTOZONE-HC (Preferred Pharmaceuticals), PROCTOZONE-HC (Rising Pharma Holdings), TEXACORT (Mission Pharmacal Company)

[Classification]
  Anatomical Therapeutic Chemical (ATC) classification > A ALIMENTARY TRACT AND METABOLISM > A01 STOMATOLOGICAL PREPARATIONS > A01A STOMATOLOGICAL PREPARATIONS > A01AC Corticosteroids for local oral treatment > A01AC03 Hydrocortisone
  Anatomical Therapeutic Chemical (ATC) classification > A ALIMENTARY TRACT AND METABOLISM > A07 ANTIDIARRHEALS, INTESTINAL ANTIINFLAMMATORY/ANTIINFECTIVE AGENTS > A07E INTESTINAL ANTIINFLAMMATORY AGENTS > A07EA Corticosteroids acting locally > A07EA02 Hydrocortisone
  Anatomical Therapeutic Chemical (ATC) classification > C CARDIOVASCULAR SYSTEM > C05 VASOPROTECTIVES > C05A AGENTS FOR TREATMENT OF HEMORRHOIDS AND ANAL FISSURES FOR TOPICAL USE > C05AA Corticosteroids > C05AA01 Hydrocortisone
  Anatomical Therapeutic Chemical (ATC) classification > D DERMATOLOGICALS > D07 CORTICOSTEROIDS, DERMATOLOGICAL PREPARATIONS > D07A CORTICOSTEROIDS, PLAIN > D07AA Corticosteroids, weak (group I) > D07AA02 Hydrocortisone
  Anatomical Therapeutic Chemical (ATC) classification > D DERMATOLOGICALS > D07 CORTICOSTEROIDS, DERMATOLOGICAL PREPARATIONS > D07X CORTICOSTEROIDS, OTHER COMBINATIONS > D07XA Corticosteroids, weak, other combinations > D07XA01 Hydrocortisone
  Anatomical Therapeutic Chemical (ATC) classification > H SYSTEMIC HORMONAL PREPARATIONS, EXCL. SEX HORMONES AND INSULINS > H02 CORTICOSTEROIDS FOR SYSTEMIC USE > H02A CORTICOSTEROIDS FOR SYSTEMIC USE, PLAIN > H02AB Glucocorticoids > H02AB09 Hydrocortisone
  Anatomical Therapeutic Chemical (ATC) classification > S SENSORY ORGANS > S01 OPHTHALMOLOGICALS > S01B ANTIINFLAMMATORY AGENTS > S01BA Corticosteroids, plain > S01BA02 Hydrocortisone
  Anatomical Therapeutic Chemical (ATC) classification > S SENSORY ORGANS > S01 OPHTHALMOLOGICALS > S01C ANTIINFLAMMATORY AGENTS AND ANTIINFECTIVES IN COMBINATION > S01CB Corticosteroids/antiinfectives/mydriatics in combination > S01CB03 Hydrocortisone
  Anatomical Therapeutic Chemical (ATC) classification > S SENSORY ORGANS > S02 OTOLOGICALS > S02B CORTICOSTEROIDS > S02BA Corticosteroids > S02BA01 Hydrocortisone
  USP drug classification > Dermatological Agents > Dermatitis and Pruitus Agents > Glucocorticoids, Low Potency > Hydrocortisone
  USP drug classification > Hormonal Agents, Stimulant/Replacement/Modifying (Adrenal) > Hydrocortisone
  USP drug classification > Inflammatory Bowel Disease Agents > Glucocorticoids > Hydrocortisone
  Therapeutic category of drugs in Japan > 2  Agents affecting individual organs > 24  Hormones > 245  Adrenal hormone preparations > 2452  Cortisones
  Classification of Japanese OTC drugs > Agents for integumentary system > 57 Analgesic, antipruritic, astringent, and anti-inflammatory remedies (incl. gel patches)
  Risk category of Japanese OTC drugs > Designated second-class OTC drugs > Inorganic and organic chemicals > Hydrocortisone
  Risk category of Japanese OTC drugs > Second-class OTC drugs > Inorganic and organic chemicals > Hydrocortisone
  Drug groups > Anti-inflammatory > DG01955  Corticosteroid > DG02068  Glucocorticoid > DG00012  Hydrocortisone
  Drug groups > Dermatological agent > DG03243  Atopic dermatitis agent
  Drug groups > Metabolizing enzyme substrate > DG01633  CYP3A/CYP3A4 substrate > DG00012  Hydrocortisone
  Drug classes > Anti-inflammatory > DG01955  Corticosteroid
  Drug classes > Dermatological agent > DG03243  Atopic dermatitis agent
  Target-based classification of drugs > Nuclear receptors > Estrogen like receptors > 3-Ketosteroid receptor > NR3C1 (GR)
  Drugs listed in the Japanese Pharmacopoeia > Chemicals
  New drug approvals in Europe [br08329.html] > European public assessment reports (EPAR) authorised medicine
  Drug metabolizing enzymes and transporters [br08309.html] > Drug metabolizing enzymes
  Topical steroids potency [br08317.html] > Classification in the USA
  Rx-to-OTC switch list in the USA [br08315.html]

[Comment]
  Same as: C00735
  Therapeutic category: 2452
  ATC code: A01AC03 A07EA02 C05AA01 D07AA02 D07XA01 H02AB09 S01BA02 S01CB03 S02BA01
  Chemical structure group: DG00012
  Product (DG00012): D00088<JP/US> D00165<US> D00977<JP> D00978<JP/US> D01619<JP/US> D01886<JP> D02288<US>
  Product (mixture): D04699<JP> D04776<JP> D04801<JP> D08827<JP> D08828<JP> D11582<US> D11627<US> D11855<US> D12134<US>

[Cross-references]
  CAS: 50-23-7
  PubChem: 7847156
  ChEBI: 17650
  PDB-CCD: HCY[PDBj]
  LigandBox: D00088
  J-GLOBAL: J1.908I
